ModE3 regulon
Polaromonas naphthalenivorans CJ2, RegPrecise 3

Biological process: Tungsten homeostasis
Effector: Tungsten
Regulator family: ModE
Regulator locus tag: Pnap_1508
Regulog: ModE3 - Comamonadaceae
Regulator type: Transcription factor
Regulation mode: repressor (activator)
Size: 8 genes in 2 operons
Method: comparative genomics reconstruction; positions are relative to the first gene's start codon

Regulated operons:
Operon Ajs_3943-Ajs_3944-Ajs_3945-Ajs_3946-Ajs_3947
  Site: CTATGCAAATCAATTCATAG at -60 (score 5.9)
  Ajs_3943 (Pnap_0048): NADH-dependent dehydrogenase, iron-sulfur binding protein
  Ajs_3944 (Pnap_0049): Tungsten-containing aldehyde ferredoxin oxidoreductase
  Ajs_3945 (Pnap_0050): NADH-dependent dehydrogenase, NADH-binding subunit
  Ajs_3946 (Pnap_0051): Conserved hypothetical protein
  Ajs_3947 (Pnap_0052): Conserved hypothetical protein
Operon tupA-tupC-tupB
  Site: CTATGCAAACAGCTTCATAA at -84 (score 5.8)
  tupA (Pnap_1509): Tungstate ABC-type transporter, permease protein
  tupC (Pnap_1510): Tungstate ABC-type transporter, ATP-binding protein
  tupB (Pnap_1511): Tungstate ABC-type transporter, substrate-binding protein
